Differential activation of downstream molecules of the insulin-like growth factor (IGF) signaling network
Physiological Disturbance in Fatty Liver Energy Metabolism Converges on IGFBP2 Abundance and Regulation in Mice and Men. Pia Fahlbusch, et al. Int J Mol Sci. 2020 Jun;21(11):4144. PMC7312731, F1

Differential activation of downstream molecules of the insulin-like growth factor (IGF) signaling network. Genes with differential gene expression (1.5-fold, p-value < 0.05) were used for IPA® core analyses. Different abundance of genes in comparison to hepatic gene expression of (A) C57Bl6 vs. alb-SREBP-1c, (B) C57Bl6 vs. aP2-SREBP-1c, and (C) alb-SREBP-1c vs. aP2-SREBP-1c liver tissue was overlaid to the canonical IGF signaling pathway. Color code: red—increase in C57Bl6 (A,B) and alb-SREBP-1c (C), green—decrease in C57Bl6 (A,B) and alb-SREBP-1c (C) based on measured expression differences.

Automatic matches of the figure's words to Homo sapiens gene names (unchecked): IGF1, IRS1, IRS2, PXN, BAD, STAT3, ELK1, FOS, GRB2, PDK1, SRF, SOCS3
